# alsRBACE

Organism: Escherichia coli K-12 MG1655
Source: RegulonDB 14.5
Location: 4307783-4312991, reverse strand
Promoter sequences: the transcription start is the capital letter

Genes in order:
1. alsR (b4089): DNA-binding transcriptional repressor AlsR
2. alsB (b4088): D-allose ABC transporter periplasmic binding protein
3. alsA (b4087): D-allose ABC transporter ATP binding subunit
4. alsC (b4086): D-allose ABC transporter membrane subunit
5. alsE (b4085): D-allulose-6-phosphate 3-epimerase

Transcription units:
- alsB, alsA, alsC, alsE, from promoter alsBp. Weak evidence.
- alsR, alsB, alsA, alsC, alsE, from promoter alsRp2 (sigma70), start -146 from alsR, sequence agcaacatctatcatctaaaaaaccagaaaaacaaataacatcatgtttttaaactaattAaatgaaataaaattttaagc; repressed by AlsR. Strong evidence, PMID 10559180, 9401019.
- alsR, alsB, alsA, alsC, alsE, from promoter alsRp1 (sigma70), start -141 from alsR, sequence catctatcatctaaaaaaccagaaaaacaaataacatcatgtttttaaactaattaaatgAaataaaattttaagccactc; repressed by AlsR. Strong evidence, PMID 10559180, 9401019.
